L-phenylalanine degradation in Pseudomonas putida (strain GB-1)

Class: Amino-acid degradation

Sub-pathway: acetoacetate and fumarate from L-phenylalanine
Step 4 of 6: Homogentisate 1,2-dioxygenase, gene hmgA (PputGB1_4605), UniProt B0KGU6, EC 1.13.11.5
  homogentisate + O2 = 4-maleylacetoacetate + H(+) [RHEA:15449]
  Cofactors: Fe cation
  Evidence for the pathway: by sequence model
